Organism: Mus musculus

Components:
- zinc(2+) (CHEBI:29105)
- Meaf6 (Chromatin modification-related protein MEAF6, UniProt Q2VPQ9)
- Kat7 (Histone acetyltransferase KAT7, UniProt Q5SVQ0)
- Jade1 (Protein Jade-1, UniProt Q6ZPI0)
- Ing5 (Inhibitor of growth protein 5, UniProt Q9D8Y8)

EC: 2.3.1.48
Rhea reactions: RHEA:45948
Evidence: biological system reconstruction evidence based on inference from background scientific knowledge used in manual assertion (ECO:0005547)

Complex: HBO1-5.1 histone acetyltransferase complex
Complex Portal accession: CPX-797
Also called: Ing5:Kiaa1807:Kat7:Meaf6 complex; Ing5: Phf17:Kat7:Meaf6 complex; Ing5:Jade1:HBO1:Meaf6 complex; Ing5:Jade1:HBOa:Meaf6 complex; Ing5:Jade1:MYST2:Meaf6 complex; Ing5:Jade1:Kat7:Cenp-28 complex; Ing5:Jade1:Kat7:Eaf6 complex

Regulates chromatin modification and structure via histone acetylation. The HBO1 complex is a histone H4-specific acetyltransferase which targets H4K5/8/12 on chromatin and appears to be responsible for the bulk of histone H4 acetylation in vivo. It may also have a reduced activity toward histone H3. The p53 pathway appears to be a main target of the complex, at least in part through direct transcription regulation at the initiation site of p21/CDKN1A. HBO1 complexes containing the ING5 subunit play an essential role in DNA replication.

Properties: The Jade1 subunit acts as a scaffold protein for this complex and has two PHD-type zinc fingers which direct the acetylation of the H4 tail. There is no direct interaction between Kat7 and Ing5. Both subunits are bound to Jade1 that acts as a bridge to connect them. Meaf6 binds Jade1, but requires the presence of Ing5. Ing5 subunit has a PHD-type zinc finger that mediates binding to histone H3 methylated at lysine 4 (H3K4me3), which appears to stimulate the activity of this complex.

Gene Ontology: regulation of DNA biosynthetic process (GO:2000278); regulation of DNA replication (GO:0006275); H3 histone acetyltransferase activity (GO:0010484); nucleoplasm (GO:0005654); histone acetyltransferase complex (GO:0000123); regulation of cell cycle (GO:0051726); regulation of cell growth (GO:0001558); DNA binding (GO:0003677); core promoter sequence-specific DNA binding (GO:0001046); regulation of transcription, DNA-templated (GO:0006355); histone H4K5 acetyltransferase activity (GO:0043995); histone H4K8 acetyltransferase activity (GO:0043996); histone H4K12 acetyltransferase activity (GO:0043997)